Porphyrins
organism not stated, Comparative Toxicogenomics Database, MeSH D011166

Interactions in context:
- ALAS1 protein results in increased chemical synthesis of Porphyrins (PMID 9222176)
